# HrcA - Lactobacillaceae

Organism: Lactobacillaceae
Source: RegPrecise 3
Regulator type: Transcription factor
Regulation mode: repressor
Genomes: Leuconostoc mesenteroides subsp. mesenteroides ATCC 8293 (8 genes); Lactobacillus plantarum WCFS1 (7 genes); Lactobacillus johnsonii NCC 533 (10 genes); Lactobacillus acidophilus NCFM (10 genes); Pediococcus pentosaceus ATCC 25745 (7 genes); Lactobacillus sakei subsp. sakei 23K (8 genes); Lactobacillus delbrueckii subsp. bulgaricus ATCC BAA-365 (9 genes); Lactobacillus casei ATCC 334 (9 genes); Lactobacillus fermentum IFO 3956 (8 genes); Lactobacillus salivarius subsp. salivarius UCC118 (6 genes); Lactobacillus brevis ATCC 367 (7 genes); Lactobacillus helveticus DPC 4571 (6 genes); Lactobacillus reuteri JCM 1112 (8 genes); Lactobacillus rhamnosus GG (9 genes)
Most common sites: TTGGCACTCTTATAAAAAGAGTGCTAA, TTAGCAGTTAGATATAGTGAGTGCTAA, TTAGCACTCACGTTTAAAGAGTGCTAA, TTAGCACTCTCGTCTCTAATGTGCTAA, TTAGCACTCTACTTTAAAGAGTGCTAA, TTAGCACTCGTAAGTAAGGAGTGCTAA

Regulated gene orthologs, most conserved first:
- groS (Heat shock protein 60 family co-chaperone GroES): 14 of 14 genomes (LEUM_1763, lp_0727, LJ0460, LBA0405, PEPE_0420, LSA0358, LBUL_1497, LSEI_2239, LAF_0325, LSL_1212, LVIS_0617, lhv_0425, LAR_0342, LGG_02240)
- groL (Heat shock protein 60 family chaperone GroEL): 14 of 14 genomes (LEUM_1762, lp_0728, LJ0461, LBA0406, PEPE_0421, LSA0359, LBUL_1496, LSEI_2238, LAF_0326, LSL_1211, LVIS_0618, lhv_0426, LAR_0343, LGG_02239)
- hrcA (Heat shock response transcriptional regulator HrcA, HrcA family): 13 of 14 genomes (LEUM_1349, lp_2029, LJ1481, LBA1249, PEPE_0894, LSA1238, LBUL_1229, LSEI_1567, LAF_0749, LSL_0576, LVIS_1331, LAR_0677, LGG_01606)
- grpE (Heat shock protein GrpE): 13 of 14 genomes (LEUM_1348, lp_2028, LJ1480, LBA1248, PEPE_0895, LSA1237, LBUL_1228, LSEI_1566, LAF_0750, LSL_0577, LVIS_1330, LAR_0678, LGG_01605)
- dnaK (Chaperone protein DnaK): 13 of 14 genomes (LEUM_1347, lp_2027, LJ1479, LBA1247, PEPE_0896, LSA1236, LBUL_1227, LSEI_1565, LAF_0751, LSL_0578, LVIS_1329, LAR_0679, LGG_01604)
- dnaJ (Chaperone protein DnaJ): 13 of 14 genomes (LEUM_1346, lp_2026, LJ1478, LBA1246, PEPE_0897, LSA1235, LBUL_1226, LSEI_1563, LAF_0752, LSL_0579, LVIS_1328, LAR_0680, LGG_01603)
- clpL (ATP-dependent Clp protease, ATP-binding subunit): 10 of 14 genomes (LEUM_0571, LJ0815, LBA0638, LBUL_0510, LSEI_1762, LAF_1388, LVIS_1554, lhv_0683, LAR_1257, LGG_01823)
- clpP (ATP-dependent Clp protease proteolytic subunit (EC 3.4.21.92)): 9 of 14 genomes (LEUM_0396, LJ0869, LBA0694, LBUL_0559, LSEI_0963, LAF_0360, lhv_0735, LAR_0379, LGG_00931)
- hsp (Small heat shock protein): 8 of 14 genomes (lp_0129, LJ0181, LBA0205, LSA0050, LBUL_0243, LSEI_2800, lhv_0222, LGG_02804)
- clpC (ATP-dependent Clp protease ATP-binding subunit ClpA): 5 of 14 genomes (LJ1775, LBA1910, PEPE_0976, LSA0207, lhv_2043)

Biological process: Heat shock response
Effector: Heat shock
Regulator family: HrcA
